Text mining of the figure suggests these Homo sapiens genes: TMEM208, TCEA3, SF3B3, GALE, TGFA, RPA1, RPA2, ELMO3, BLM, CDCA3, CDC7, ECT2, E2F3, CENPM, CEP55, UBE2S, ID3, SMAD2, KIF4A, SRSF10, SF, NOL3, MYB

Caption: Protein-protein interaction network of E2F coexpression genes (GeneMANIA). Different colors of the network edge indicate the bioinformatics methods applied: coexpression, website prediction, pathway, physical interactions, and colocalization. The different colors for the network nodes indicate the biological functions of the set of enrichment genes.
Paper: Expression, Prognosis, and Immune Infiltrates Analyses of E2Fs in Human Brain and CNS Cancer. Pan Liao, et al. Biomed Res Int. 2020;2020:6281635. PMC7755476, F9
Pathway figure: Protein-protein interaction network of E2F coexpression genes (GeneMANIA)
